A pathway curated in 1 organisms.

Members:
- Granaticin polyketide putative beta-ketoacyl synthase 1 (EC 2.3.1.-), 1 protein
- Granaticin polyketide putative beta-ketoacyl synthase 2 (EC 2.3.1.-), 1 protein
- dTDP-3,4-didehydro-2,6-dideoxy-alpha-D-glucose 3-reductase (EC 1.1.1.384), 1 protein: dTDP-4-dehydro-2,6-dideoxy-alpha-D-glucose + NADP(+) = dTDP-3,4-didehydro-2,6-dideoxy-alpha-D-glucose + NADPH + H(+)
- dTDP-4-dehydro-6-deoxy-alpha-D-glucopyranose 2,3-dehydratase (EC 4.2.1.159), 1 protein: dTDP-4-dehydro-6-deoxy-alpha-D-glucose = dTDP-3,4-didehydro-2,6-dideoxy-alpha-D-glucose + H2O
- Granaticin polyketide synthase acyl carrier protein, 1 protein
- Granaticin polyketide synthase bifunctional cyclase/dehydratase, 1 protein
- Granaticin polyketide synthase putative ketoacyl reductase 1 (EC 1.3.1.-), 1 protein
- Granaticin polyketide synthase putative ketoacyl reductase 2 (EC 1.3.1.-), 1 protein

Pathway: granaticin biosynthesis (antibiotic biosynthesis).
